Pathway: peptidoglycan biosynthesis
Organism: Bacillus anthracis

Class: Cell wall biogenesis

Member: D-alanine--D-alanine ligase, gene ddl (BA_2610), UniProt Q81Q29, EC 6.3.2.4
  2 D-alanine + ATP = D-alanyl-D-alanine + ADP + phosphate + H(+) [RHEA:11224]
  Cofactors: Mg(2+), Mn(2+)
  Location: Cytoplasm
  Function: Cell wall formation.
  Evidence for the pathway: by sequence model
Member: Phospho-N-acetylmuramoyl-pentapeptide-transferase, gene mraY (BA_4052), UniProt Q81WC8, EC 2.7.8.13
  UDP-N-acetyl-alpha-D-muramoyl-L-alanyl-gamma-D-glutamyl-meso-2,6-diaminopimeloyl-D-alanyl-D-alanine + di-trans,octa-cis-undecaprenyl phosphate = di-trans,octa-cis-undecaprenyl diphospho-N-acetyl-alpha-D-muramoyl-L-alanyl-D-glutamyl-meso-2,6-diaminopimeloyl-D-alanyl-D-alanine + UMP [RHEA:28386]
  Cofactors: Mg(2+)
  Location: Cell membrane; Multi-pass membrane protein
  Function: Catalyzes the initial step of the lipid cycle reactions in the biosynthesis of the cell wall peptidoglycan: transfers peptidoglycan precursor phospho-MurNAc-pentapeptide from UDP-MurNAc-pentapeptide onto the lipid carrier undecaprenyl phosphate, yielding undecaprenyl-pyrophosphoryl-MurNAc-pentapeptide, known as lipid I.
  Evidence for the pathway: by sequence model
Member: UDP-N-acetylglucosamine 1-carboxyvinyltransferase 1, gene murA1 (BA_5529), UniProt Q81K13, EC 2.5.1.7
  phosphoenolpyruvate + UDP-N-acetyl-alpha-D-glucosamine = UDP-N-acetyl-3-O-(1-carboxyvinyl)-alpha-D-glucosamine + phosphate [RHEA:18681]
  Location: Cytoplasm
  Evidence for the pathway: by sequence model
Member: UDP-N-acetylglucosamine 1-carboxyvinyltransferase 2, gene murA2 (BA_5578), UniProt Q81JW5, EC 2.5.1.7
  phosphoenolpyruvate + UDP-N-acetyl-alpha-D-glucosamine = UDP-N-acetyl-3-O-(1-carboxyvinyl)-alpha-D-glucosamine + phosphate [RHEA:18681]
  Location: Cytoplasm
  Function: Cell wall formation. Adds enolpyruvyl to UDP-N-acetylglucosamine.
  Evidence for the pathway: by sequence model
Member: UDP-N-acetylenolpyruvoylglucosamine reductase 1, gene murB1 (BA_4048), UniProt Q81WD1, EC 1.3.1.98
  UDP-N-acetyl-alpha-D-muramate + NADP(+) = UDP-N-acetyl-3-O-(1-carboxyvinyl)-alpha-D-glucosamine + NADPH + H(+) [RHEA:12248]
  Cofactors: FAD
  Location: Cytoplasm
Member: UDP-N-acetylenolpyruvoylglucosamine reductase 2, gene murB2 (BA_5315), UniProt Q81XC5, EC 1.3.1.98
  UDP-N-acetyl-alpha-D-muramate + NADP(+) = UDP-N-acetyl-3-O-(1-carboxyvinyl)-alpha-D-glucosamine + NADPH + H(+) [RHEA:12248]
  Cofactors: FAD
  Location: Cytoplasm
Member: UDP-N-acetylmuramate--L-alanine ligase, gene murC (BA_4938), UniProt Q81KQ2, EC 6.3.2.8
  UDP-N-acetyl-alpha-D-muramate + L-alanine + ATP = UDP-N-acetyl-alpha-D-muramoyl-L-alanine + ADP + phosphate + H(+) [RHEA:23372]
  Location: Cytoplasm
  Evidence for the pathway: by sequence model
Member: UDP-N-acetylmuramoylalanine--D-glutamate ligase, gene murD (BA_4051), UniProt Q81WC9, EC 6.3.2.9
  UDP-N-acetyl-alpha-D-muramoyl-L-alanine + D-glutamate + ATP = UDP-N-acetyl-alpha-D-muramoyl-L-alanyl-D-glutamate + ADP + phosphate + H(+) [RHEA:16429]
  Location: Cytoplasm
  Function: Cell wall formation. Catalyzes the addition of glutamate to the nucleotide precursor UDP-N-acetylmuramoyl-L-alanine (UMA).
  Evidence for the pathway: by sequence model
Member: UDP-N-acetylmuramoyl-L-alanyl-D-glutamate--2,6-diaminopimelate ligase, gene murE (BA_4053), UniProt Q81WC7, EC 6.3.2.13
  UDP-N-acetyl-alpha-D-muramoyl-L-alanyl-D-glutamate + meso-2,6-diaminopimelate + ATP = UDP-N-acetyl-alpha-D-muramoyl-L-alanyl-gamma-D-glutamyl-meso-2,6-diaminopimelate + ADP + phosphate + H(+) [RHEA:23676]
  Cofactors: Mg(2+)
  Location: Cytoplasm
  Function: Catalyzes the addition of meso-diaminopimelic acid to the nucleotide precursor UDP-N-acetylmuramoyl-L-alanyl-D-glutamate (UMAG) in the biosynthesis of bacterial cell-wall peptidoglycan.
  Evidence for the pathway: by sequence model
Member: UDP-N-acetylglucosamine--N-acetylmuramyl-(pentapeptide) pyrophosphoryl-undecaprenol N-acetylglucosamine transferase 1, gene murG1 (BA_4049), UniProt Q81JG5, EC 2.4.1.227
  di-trans,octa-cis-undecaprenyl diphospho-N-acetyl-alpha-D-muramoyl-L-alanyl-D-glutamyl-meso-2,6-diaminopimeloyl-D-alanyl-D-alanine + UDP-N-acetyl-alpha-D-glucosamine = di-trans,octa-cis-undecaprenyl diphospho-[N-acetyl-alpha-D-glucosaminyl-(1->4)]-N-acetyl-alpha-D-muramoyl-L-alanyl-D-glutamyl-meso-2,6-diaminopimeloyl-D-alanyl-D-alanine + UDP + H(+) [RHEA:31227]
  Location: Cell membrane; Peripheral membrane protein; Cytoplasmic side
  Function: Cell wall formation. Catalyzes the transfer of a GlcNAc subunit on undecaprenyl-pyrophosphoryl-MurNAc-pentapeptide (lipid intermediate I) to form undecaprenyl-pyrophosphoryl-MurNAc-(pentapeptide)GlcNAc (lipid intermediate II).
  Evidence for the pathway: by sequence model
Member: UDP-N-acetylglucosamine--N-acetylmuramyl-(pentapeptide) pyrophosphoryl-undecaprenol N-acetylglucosamine transferase 2, gene murG2 (BA_4477), UniProt Q81JE6, EC 2.4.1.227
  di-trans,octa-cis-undecaprenyl diphospho-N-acetyl-alpha-D-muramoyl-L-alanyl-D-glutamyl-meso-2,6-diaminopimeloyl-D-alanyl-D-alanine + UDP-N-acetyl-alpha-D-glucosamine = di-trans,octa-cis-undecaprenyl diphospho-[N-acetyl-alpha-D-glucosaminyl-(1->4)]-N-acetyl-alpha-D-muramoyl-L-alanyl-D-glutamyl-meso-2,6-diaminopimeloyl-D-alanyl-D-alanine + UDP + H(+) [RHEA:31227]
  Location: Cell membrane; Peripheral membrane protein; Cytoplasmic side
  Evidence for the pathway: by sequence model
